MNXR133723: penicillin amidase

Reaction: D-4-Hydroxyphenylglycine methyl ester + H2O = D-4-hydroxyphenylglycine + methanol
Mass and charge balanced.
EC numbers: 3.5.1.11 (penicillin amidase)

The same reaction in each source database:
- SABIO-RK 8148: H2O + D-4-Hydroxyphenylglycine methyl ester = Methanol + D-4-Hydroxyphenylglycine
